Diaminopimelate pathways for lysine biosynthesis
Comparative Molecular Dynamics Simulations Provide Insight Into Antibiotic Interactions: A Case Study Using the Enzyme L,L-Diaminopimelate Aminotransferase (DapL). Lily E. Adams, et al. Front Mol Biosci. 2020;7:46. PMC7113581, F1

The Diaminopimelate pathways for lysine biosynthesis. (A) The synthesis of THDP from aspartate, (B) The acyl pathways, (C) the Ddh pathway, (D) the DapL pathway (E) Peptidoglycan crosslinking between disaccharide layers, GlcNAc-MurNAc, as mediated by meso-diaminopimelate/lysine and (F) The reversible transamination reaction catalyzed by DapL. DapC, acyl-diaminopimelate aminotransferase; DapE, acyl-diaminopimelate deacylase; DapD, 2,3,4,5-tetrahydropyridine-2,6-dicarboxylate-N-acyltransferase; DapF, acyl-diaminopimelate deacylase, DapL, L,L-diaminopimelate aminotransferase; Ddh, diaminopimelate dehydrogenase; LysA, diaminopimelate decarboxylase.

Possible Homo sapiens genes, matched automatically to the figure's text: AKR1C1
